LAPTM4B: innate immunity interactions
Curated in InnateDB. Organism: Homo sapiens.

LAPTM4B interacts with E2F1 (physical association; LAPTM4B dna). chromatin immunoprecipitation assay, epithelial cell, breast adenocarcinoma cell line, PMID 21310950